Reaction: UDPglucuronate + Morphine <-> UDP + Morphine-6-glucuronide (SABIO-RK)

Homo sapiens: glucuronosyltransferase (EC 2.4.1.17).
  - UDPglucuronate + Morphine => Morphine-6-glucuronide + UDP; rate law Michaelis-Menten; recombinant; pH 7.5, 37 °C; concentration(unknown compound) 0 to 1 mg/ml, concentration(UDPglucuronate) 0.005 M, Km(Morphine) 0.0017 ± 0.00036 M, Vmax 3.5e-08 ± 2.333e-09 mol s^-1 g^-1, concentration(Morphine) 0.0001 to 0.02 M
  - UDPglucuronate + Morphine => Morphine-6-glucuronide + UDP; rate law Michaelis-Menten; recombinant; pH 7.5, 37 °C; Km(Morphine) 0.002 ± 0.00031 M, concentration(Morphine) 0.0001 to 0.02 M, concentration(UDPglucuronate) 0.005 M, concentration(unknown compound) 0 to 1 mg/ml, Vmax 1.833e-08 ± 1e-09 mol s^-1 g^-1
Homo sapiens: glucuronosyltransferase (EC 2.4.1.17). Source: Evaluation of 3'-azido-3'-deoxythymidine, morphine, and codeine as probe substrates for UDP-glucuronosyltransferase 2B7 (UGT2B7) in human liver microsomes: specificity and influence of the UGT2B7*2 polymorphism (PMID 12920168).
  - Morphine + UDPglucuronate => UDP + Morphine-6-glucuronide; tissue liver; rate law Michaelis-Menten; pH 7.5, 37 °C; concentration(Morphine) 0.0001 to 0.02 M, concentration(UDPglucuronate) 0.005 M, Vmax 4.667e-09 ± 1.333e-10 mol s^-1 g^-1, concentration(unknown compound) 0 to 1 mg/ml, Km(Morphine) 0.0024 ± 0.00022 M
Homo sapiens: glucuronosyltransferase (EC 2.4.1.17), UGT2B7 (P16662). Source: Evaluation of 3'-azido-3'-deoxythymidine, morphine, and codeine as probe substrates for UDP-glucuronosyltransferase 2B7 (UGT2B7) in human liver microsomes: specificity and influence of the UGT2B7*2 polymorphism (PMID 12920168).
  - Morphine + UDPglucuronate => Morphine-6-glucuronide + UDP; tissue liver; rate law Michaelis-Menten; recombinant; pH 7.5, 37 °C; concentration(UDPglucuronate) 0.005 M, concentration(Morphine) 0.0001 to 0.02 M, Km(Morphine) 0.00063 ± 7.5e-05 M, concentration(unknown compound) 0 to 1 mg/ml, Vmax 1.65e-09 ± 5e-11 mol s^-1 g^-1